Automatic matches of the figure's words to Homo sapiens gene names (unchecked): GPX3, EGF, EGFR, CCNB1

Caption: A model of GPx3-mediated redox signaling in the ROS-MKP3-Erk-NF-κB-cyclin B1 pathway in lung cancer cells. Arrows with blue dotted lines represent GPx3-mediated redox signaling under the GPx3 overexpression condition. Text/arrows in black lines represent EGF signaling under the normal condition. Arrows pointing upward, upregulation; arrows pointing downward, downregulation.
Paper: GPx3-mediated redox signaling arrests the cell cycle and acts as a tumor suppressor in lung cancer cell lines. Byung Chull An, et al. PLoS One. 2018;13(9):e0204170. PMC6160013, F8
Pathway figure: Anti-oxidant activity of GPx3 mediating lung cancer suppression
